Caption: A. Annotated pNTCUltra-1 restriction map. Critical features such as the trpA terminator, dual terminator site from pNTCUltra1-term+ and functional domains in the origin (PAS-BL, RNAII promoter, RNase H cleavage site) are indicated. B. Plasmid DNA replication steps are shown, with critical gene products indicated. For the leading strand, a RNA polymerase transcript (RNAII) forms an R-loop (RNA DNA hybrid) that is cleaved by RNase H, the resulting 3′ OH serving as a primer for DNA polymerase I (Pol I) DNA synthesis. DNA synthesis then converts to DNA Pol III about 400 bp downstream of the origin. In pBR322, Pol III leading strand synthesis may be initiated by primosomal assembly at either phiX174 type (at PAS-BH, a leading strand primosomal assembly site; ) or dnaA type (at dnaA binding sites within the origin; ) assembly sites. PAS-BH is deleted in pUC origin vectors. Replication of the leading strand exposes a phiX174 type primosome assembly site on the lagging strand (PAS-BL), which binds priA, which, in turn, recruits the remaining proteins to form the preprimosome [priB, dnaT, recruits dnaB (delivered by dnaC)], which then also recruits primase (dnaG), which then makes a short RNA substrate for DNA polymerase III. PriC may also be involved in this pathway. Lagging strand replication initiated at PAS-BL terminates at a termination site (ter) within the origin. Leading strand synthesis, with dnaB/dnaC bound to polIII generating lagging strand Okazaki fragments every 1–2 kb, proceeds around the plasmid, also stopping at the ter site. DNA Pol I and DNA ligase are required after Pol III replication to remove primers and seal nicks, respectively. DNA gyrase then negatively supercoils the resultant covalently closed circular (CCC) plasmid. Plasmid replication is different than chromosomal replication, wherein initial replication is set by OriC priming initiated with dnaA (reviewed in ).
Paper: Generic plasmid DNA production platform incorporating low metabolic burden seed-stock and fed-batch fermentation processes. James A Williams, et al. Biotechnol Bioeng. ;103(6):1129-1143. PMC2735187, F3
Pathway figure: Generic plasmid DNA production platform incorporating low metabolic burden seed-stock and fed-batch fermentation processes
